Relations of Homo sapiens PPTC7 in HumanCyc, through Pathway Commons
These relations were computed from reaction records, so a cited paper may support only one of the underlying steps.

PPTC7 catalyses a step that precedes the step catalysed by GALNT1 [PMID 7592619, 8690719]; GALNT10; GALNT11; GALNT12; GALNT13; GALNT14; GALNT15; GALNT16; GALNT17; GALNT18; GALNT2; GALNT3; GALNT4; GALNT5; GALNT6; GALNT7; GALNT8; GALNT9; GALNTL6; OGT [PMID 2137449]; SELENOO [PMID 30270044].